Class: catalytic receptor

Members:
- serine/threonine/tyrosine kinase 1: STYK1 (STY kinase 1)

Target family: Type XX RTKs: STYK1